MNXR200771: reaction in the MetaNetX namespace

Reaction: a 6-(alpha-D-glucosaminyl)-1-(1,2-diacyl-sn-glycero-3-phospho)-1D-myo-inositol (MNXM1103956) + a fatty acyl-CoA (MNXM1371183) = CoA (MNXM727276) + a 2-acyl-6-alpha-D-glucosaminyl-1-(1,2-diacyl-sn-glycero-3-phospho)-1D-myo-inositol (MNXM743155)
Not balanced or not checked.
Compounds:
- a 6-(alpha-D-glucosaminyl)-1-(1,2-diacyl-sn-glycero-3-phospho)-1D-myo-inositol (MNXM1103956; chebi:57997), C17H28NO17P*2, charge 0, SMILES [*]C(=O)OC[C@H](COP(=O)([O-])O[C@@H]1[C@H](O)[C@H](O)[C@@H](O)[C@H](O)[C@H]1O[C@H]1O[C@H](CO)[C@@H](O)[C@H](O)[C@H]1[NH3+])OC([*])=O
- a fatty acyl-CoA (MNXM1371183; chebi:77636), C22H31N7O17P3S*, charge -4, SMILES [*]C(=O)SCCNC(=O)CCNC(=O)[C@H](O)C(C)(C)COP(=O)([O-])OP(=O)([O-])OC[C@H]1O[C@@H](N2C=NC3=C2N=CN=C3N)[C@H](O)[C@@H]1OP(=O)([O-])[O-]
- CoA (MNXM727276; chebi:57287), C21H32N7O16P3S, charge -4, SMILES CC(C)(COP(=O)([O-])OP(=O)([O-])OC[C@H]1O[C@@H](N2C=NC3=C2N=CN=C3N)[C@H](O)[C@@H]1OP(=O)([O-])[O-])[C@@H](O)C(=O)NCCC(=O)NCCS
- a 2-acyl-6-alpha-D-glucosaminyl-1-(1,2-diacyl-sn-glycero-3-phospho)-1D-myo-inositol (MNXM743155; chebi:144033), C18H27NO18P*3, charge 0, SMILES [*]C(=O)OC[C@H](COP(=O)([O-])O[C@@H]1[C@H](OC([*])=O)[C@H](O)[C@@H](O)[C@H](O)[C@H]1O[C@H]1O[C@H](CO)[C@@H](O)[C@H](O)[C@H]1[NH3+])OC([*])=O

The same reaction in each source database:
- Rhea 60496: a 6-(alpha-D-glucosaminyl)-1-(1,2-diacyl-sn-glycero-3-phospho)-1D-myo-inositol + a fatty acyl-CoA = a 2-acyl-6-alpha-D-glucosaminyl-1-(1,2-diacyl-sn-glycero-3-phospho)-1D-myo-inositol + CoA
